Pathway figure: Metabolic actions of Rho-kinase in periphery and brain
Paper: Metabolic actions of Rho-kinase in periphery and brain. Hu Huang, et al. Trends Endocrinol Metab. ;24(10):506-514. PMC3783562, F3
Candidate Homo sapiens genes, from OCR of the figure and alias matching: JAK2, ROCK1, PDK1, STAT3, MTOR, FOXO1, NPY, AGRP, SOCS3, POMC
Candidate Mus musculus genes, from OCR of the figure and alias matching: Jak2, Rock1, Pdk1, Stat3, Mtor, Foxo1, Npy, Agrp, Socs3, Pomc

Caption: Leptin signaling: Leptin action is triggered by leptin binding to its long-form receptor (LepRb), which activates the receptor-associated janus associated kinase 2 (JAK2). Upon activation, JAK2 phosphorylates Tyr1138 on LepRb, which recruits signal transducer and activator of transcription 3 (STAT3) to the LepRb/JAK2 complex. JAK2 tyrosyl phosphorylation of STAT3 promotes STAT3 nuclear translocation and transactivation of target genes such as suppressor of cytokine signaling 3 (SOCS3) and pro-opiomelanocortin (POMC). JAK2 phosphorylation also activates PI3K signaling involved in the regulation of electrical activity of hypothalamic arcuate neurons. Forkhead box protein O1 (FOXO1), a downstream mediator of PI3K/Akt signaling, inhibits leptin regulation of POMC promoter activity but stimulates transcription of agouti-related protein (AgRP) and neuropeptide Y(NPY).ROCK-mediated leptin signaling: Upon leptin stimulation, hypothalamic ROCK1 is activated and rapidly phosphorylates JAK2 on serine residues, which in turn promotes downstream signaling pathways of leptin, including STAT3 and PI3K signaling. Specifically, the JAK2/ROCK1→PI3K signaling pathway controls neuronal activity of arcuate neurons and the JAK2/ROCK1→Stat3 signaling pathway is involved in transcriptional regulation of target genes involved in energy metabolism, ultimately leading to control of energy balance.
